N-alpha-acetyltransferase 15/16, NatA auxiliary subunit
KEGG ortholog K20792
Symbol: NAA15_16

[Diseases]
Autosomal dominant intellectual developmental disorder (H00773)

[Functional classification]
KEGG Orthology (KO) > Brite Hierarchies > Protein families: genetic information processing > Chromosome and associated proteins
Chromosome and associated proteins > Eukaryotic type > Sister chromatid cohesion proteins > Other sister chromatid cohesion factors

[Genes in model organisms]
Homo sapiens (human): NAA16, NAA15
Mus musculus (house mouse): Naa16, Naa15
Drosophila melanogaster (fruit fly): Naa15-16
Caenorhabditis elegans (nematode): hpo-29
Saccharomyces cerevisiae (budding yeast): NAT1
Arabidopsis thaliana (thale cress): EMB2753
Rattus norvegicus (rat): Naa15, Naa16
Danio rerio (zebrafish): naa15a, naa15b
Schizosaccharomyces pombe (fission yeast): naa15
Oryza sativa japonica (Japanese rice): 4326606

[References]
Line A et al. Serological identification and expression analysis of gastric cancer-associated genes. Br J Cancer 86:1824-30 (2002) doi:10.1038/sj.bjc.6600321
